MNXR147124: dolichyl-beta-D-glucosyl-phosphate dolichylphosphohydrolase

Reaction: dolichyl phosphate (MNXM1107957) + D-glucose (MNXM1364061) = dolichyl beta-D-glucosyl phosphate (MNXM728542) + H2O (WATER)
Mass and charge balanced.
EC numbers: 3.1.4.48 (dolichylphosphate-glucose phosphodiesterase)

The same reaction in each source database:
- KEGG R01006 (dolichyl-beta-D-glucosyl-phosphate dolichylphosphohydrolase): Dolichyl beta-D-glucosyl phosphate + H2O <=> Dolichyl phosphate + D-Glucose
